Carbon fixation in photosynthetic organisms in Cereibacter sphaeroides
Subsystem of Imam2011_RhodobacterSphaeroides_MetabolicNetwork (BioModels MODEL1106220000), a genome-scale metabolic model of Cereibacter sphaeroides. It holds 5 reactions and 9 genes.

- ATP + D-Ribulose5-phosphate ⇌ ADP + D-Ribulose1,5-bisphosphate + H in the cytosol. phosphoribulokinase, encoded by RSP_1284 or RSP_3267.
- D-Ribulose1,5-bisphosphate + CO2 + H2O → 2 3-Phospho-D-glycerate + 2 H in the cytosol. ribulose bisophosphate carboxylase, encoded by (RSP_1282 and RSP_1281) or RSP_3271.
- D-Ribulose1,5-bisphosphate + Oxygen → 3-Phospho-D-glycerate + 2-Phosphoglycolate + 2 H in the cytosol. ribulose bisophosphate carboxylase, encoded by (RSP_1282 and RSP_1281) or RSP_3271.
- 2-Phosphoglycolate + H2O → Glycolate + Orthophosphate in the cytosol. phosphoglycolate phosphatase, encoded by RSP_1278 or RSP_0412 or RSP_2504.
- Sedoheptulose1,7-bisphosphate + H2O → Sedoheptulose7-phosphate + Orthophosphate in the cytosol. RXN0113, encoded by ?.